ATP5MC2: pathway-derived functional interactions
Reactome functional interaction network. Organism: Homo sapiens.

ATP5MC2 is functionally linked, without direction, to [same complex] ATP5F1A, ATP5F1B, ATP5F1C, ATP5F1D, ATP5F1E, ATP5ME, ATP5MF, ATP5MG, ATP5MJ, ATP5MK, ATP5PB, ATP5PD, ATP5PF, ATP5PO, DMAC2L, MT-ATP6, MT-ATP8.